A biochemical reaction

Equation
S-Adenosyl-L-methionine + (3R)-Atrochrysone <=> S-Adenosyl-L-homocysteine + (R)-Torosachrysone

This reaction is S-adenosyl-L-methionine:atrochrysone 6-O-methyltransferase.
KEGG reaction R13614

Enzymes
* atrochrysone 6-O-methyltransferase (EC 2.1.1.404)
